MNXR193698: reaction in the MetaNetX namespace

Reaction: UDP + alpha-D-Gal-(1->6)-alpha-D-Glu-(1->4)-alpha-L-Rha-(1->3)-alpha-D-Gal-PP-Und + H(+) = UDP-alpha-D-galactose + alpha-D-Glu-(1->4)-alpha-L-Rha-(1->3)-alpha-D-Gal-PP-Und
Mass and charge balanced.
Compounds:
- UDP (MNXM1102128; chebi:58223), C9H11N2O12P2, charge -3, SMILES O=C1C=CN([C@@H]2O[C@H](COP(=O)([O-])OP(=O)([O-])[O-])[C@@H](O)[C@H]2O)C(=O)N1
- alpha-D-Gal-(1->6)-alpha-D-Glu-(1->4)-alpha-L-Rha-(1->3)-alpha-D-Gal-PP-Und (MNXM1132754; metacycM:CPD-24128), C79H130O26P2, charge -2, SMILES CC(C)=CCC/C(C)=C/CC/C(C)=C/CC/C(C)=C\CC/C(C)=C\CC/C(C)=C\CC/C(C)=C\CC/C(C)=C\CC/C(C)=C\CC/C(C)=C\CC/C(C)=C\COP(=O)([O-])OP(=O)([O-])O[C@H]1O[C@H](CO)[C@H](O)[C@H](O[C@@H]2O[C@@H](C)[C@H](O[C@H]3O[C@H](CO[C@H]4O[C@H](CO)[C@H](O)[C@H](O)[C@H]4O)[C@@H](O)[C@H](O)[C@H]3O)[C@@H](O)[C@H]2O)[C@H]1O
- H(+) (MNXM1; mnx:PROTON), H, charge 1, SMILES [H+]
- UDP-alpha-D-galactose (MNXM1104754; chebi:66914), C15H22N2O17P2, charge -2, SMILES O=C1C=CN([C@@H]2O[C@H](COP(=O)([O-])OP(=O)([O-])O[C@H]3O[C@H](CO)[C@H](O)[C@H](O)[C@H]3O)[C@@H](O)[C@H]2O)C(=O)N1
- alpha-D-Glu-(1->4)-alpha-L-Rha-(1->3)-alpha-D-Gal-PP-Und (MNXM1132753; metacycM:CPD-24127), C73H120O21P2, charge -2, SMILES CC(C)=CCC/C(C)=C/CC/C(C)=C/CC/C(C)=C\CC/C(C)=C\CC/C(C)=C\CC/C(C)=C\CC/C(C)=C\CC/C(C)=C\CC/C(C)=C\CC/C(C)=C\COP(=O)([O-])OP(=O)([O-])O[C@H]1O[C@H](CO)[C@H](O)[C@H](O[C@@H]2O[C@@H](C)[C@H](O[C@H]3O[C@H](CO)[C@@H](O)[C@H](O)[C@H]3O)[C@@H](O)[C@H]2O)[C@H]1O
EC numbers: 2.4.1

The same reaction in each source database:
- MetaCyc RXN-22151: UDP-alpha-D-galactose + alpha-D-Glu-(1->4)-alpha-L-Rha-(1->3)-alpha-D-Gal-PP-Und => alpha-D-Gal-(1->6)-alpha-D-Glu-(1->4)-alpha-L-Rha-(1->3)-alpha-D-Gal-PP-Und + UDP + H+
